biochanin A conjugates interconversion

Organisms with evidence: Glycine max, Cicer arietinum
Source: PlantCyc 17.0

Identifier: PWY-2861
Pathway class: Isoflavonoid Phytoalexin Biosynthesis; Isoflavonoid Biosynthesis; Metabolite Interconversion
Linked pathways: biochanin-A -> isoflavonoid biosynthesis II
Expected taxonomic range: Fabaceae
References: PMID 6497385, 11730862, 6639051

Summary:
Malonyl glucosides have been frequently overlooked due to their lability and inadequate isolation procedures. Numerous N-and O-malonyl conjugates have been reported in different plant species, including isoflavones, isoflavanones and isoflavonoids but also xenobiotics, D-amino acids and the ethylene precursor 1-aminocyclopropane-1-carboxylic acid. The latter are considered to be detoxification products [PMID 6497385], whereas the former may serve as pools for the release of free aglycons. Released isoflavones can be either incorporated into the biosynthetic pathway of phytoalexins or act as phytoanticipins [PMID 11730862]. The finding that isoflavone conjugates are sometimes constitutively present in considerable amounts in legumes, support such a possible role as preformed toxins (phytoanticipins). Glucosides and malonyl glucosides of isoflavones, such as biochanin A and formononetin and further metabolic derivatives (e.g. cicerin, medicarpin) are exclusively located in the vacuole and it has been speculated, that acylation of these compounds could precede and facilitate their transport through the tonoplast [PMID 6639051].

Reaction steps:
1. UDP-α-D-glucose + biochanin-A => biochanin A-7-O-glucoside + UDP (EC 2.4.1.170; RXN-4702)
   enzyme: isoflavone7-O-glucosyltransferase [Cicer arietinum], gene not recorded
   follows step 4
2. biochanin A-7-O-glucoside + malonyl-CoA => biochanin A-7-O-glucoside-6''-malonate + coenzyme A (EC 2.3.1.115; RXN-4703)
   enzyme: isoflavone-7-O-glucoside-6''-O-malonyltransferase [Cicer arietinum], gene not recorded
   follows step 3
3. biochanin A-7-O-glucoside-6''-malonate + H2O => biochanin A-7-O-glucoside + H+ + malonate (RXN-4704)
   enzyme: isoflavone-7-O-glucoside-6''-O-malonate malonylesterase [Cicer arietinum], gene not recorded; activated by D-isocitrate, succinate, (S)-malate, citrate; inhibited by p-hydroxymercuribenzoate, Hg2+
4. biochanin A-7-O-glucoside + H2O => biochanin-A + D-glucopyranose + H+ (RXN-4705)
   enzyme: isoflavone-7-O-glucoside β-glucosidase [Glycine max], gene not recorded; inhibited by Hg2+
   enzyme: isoflavone-7-O-glucoside β-glucosidase [Cicer arietinum], gene not recorded; inhibited by Hg2+
   follows step 1
